A KEGG organism pathway
Organism: Homo sapiens (human) (Eukaryotes > Animals > Mammals > Primates)

## Genes
CLEC4M (10332): C-type lectin domain family 4 member M [K06563]
DAG1 (1605): dystroglycan 1 [K06265]
PCDH11X (27328): protocadherin 11 X-linked [K16498]
CD209 (30835): CD209 molecule [K06563]
LAMP1 (3916): lysosomal associated membrane protein 1 [K06528]
LAMP2 (3920): lysosomal associated membrane protein 2 [K06528]
MYH9 (4627): myosin heavy chain 9 [K10352]
MYH10 (4628): myosin heavy chain 10 [K10352]
MYH11 (4629): myosin heavy chain 11 [K10352]
PCDH1 (5097): protocadherin 1 [K16498]
PCDH7 (5099): protocadherin 7 [K16498]
PCDH9 (5101): protocadherin 9 [K16498]
PCDH20 (64881): protocadherin 20 [K16498]
TFRC (7037): transferrin receptor [K06503]
MYH14 (79784): myosin heavy chain 14 [K10352]
PCDH11Y (83259): protocadherin 11 Y-linked [K16498]
NRP2 (8828): neuropilin 2 [K06819]

Name of this pathway: Virion - Lassa virus and SFTS virus - Homo sapiens (human)
KEGG pathway hsa03273
Class: Genetic Information Processing > Information processing in viruses
